GDP-L-galactose (cpd01536) in ModelSEED biochemistry

formula C16H23N5O16P2, charge -2, mass 603.0; SMILES Nc1nc2c(ncn2[C@@H]2O[C@H](COP(=O)([O-])OP(=O)([O-])O[C@H]3O[C@@H](CO)[C@@H](O)[C@@H](O)[C@@H]3O)[C@@H](O)[C@H]2O)c(=O)[nH]1; InChIKey MVMSCBBUIHUTGJ-JGQUBWHWSA-L

Synonyms: GDP-beta-L-galactose; GDP-beta-L-galactose dianion

KEGG C02280; MetaCyc GDP-L-GALACTOSE; ChEBI 61454

Formed in:
- GDP-mannose <=> GDP-L-galactose (rxn00643, EC 5.1.3.18)
- GDP-L-gulose <=> GDP-L-galactose (rxn07488, EC 5.1.3.-)
- GDP-L-galactose [outside] <=> GDP-L-galactose [inside] (rxn29905)
Consumed in:
- Phosphate + GDP-L-galactose <=> GDP + H+ + L-Galactose 1-phosphate (rxn07493, EC 2.7.7.-, 2.7.7.69)
- 2 H2O + GDP-L-galactose => Phosphate + 2 H+ + GMP + beta-L-galactose (rxn23753)
- D-Mannose1-phosphate + GDP-L-galactose <=> GDP-mannose + alpha-L-galactose-1-phosphate (rxn26759)
- Glucose-1-phosphate + GDP-L-galactose <=> GDP-glucose + alpha-L-galactose-1-phosphate (rxn26760, EC 2.7.7.69)
- Phosphate + GDP-L-galactose <=> GDP + H+ + alpha-L-galactose-1-phosphate (rxn27009, EC 2.7.7.69)
- GDP-L-galactose => GMP + L-Galactose 1-phosphate (rxn31052)
- D-Mannose1-phosphate + GDP-L-galactose <=> GDP-mannose + L-Galactose 1-phosphate (rxn32839)
- Glucose-1-phosphate + GDP-L-galactose <=> GDP-glucose + L-Galactose 1-phosphate (rxn33631)